Pathway figure: Proposed schematic model illustrating the role of SLCO4A1-AS1 in regulating CRC by EGFR/MAPK signaling pathway
Paper: LncRNA SLCO4A1-AS1 predicts poor prognosis and promotes proliferation and metastasis via the EGFR/MAPK pathway in colorectal cancer. Rui Tang, et al. Int J Biol Sci. 2019;15(13):2885-2896. PMC6909968, F6
Automatic matches of the figure's words to Homo sapiens gene names (unchecked): EGFR, KRAS, BRAF, SLCO4A1-AS1, MAP3K1

Caption: Proposed schematic model illustrating the role of SLCO4A1-AS1 in regulating CRC by EGFR/MAPK signaling pathway. SLCO4A1-AS1 influences EGFR/MAPK signaling pathway by promoting the expression of EGFR, KRAS, BRAF, MEK, ERK, MAP3K1 and its corresponding phosphorylated protein levels, which further affect the proliferation, migration and invasion of CRC cells.
